Curated chemical-gene interactions, Comparative Toxicogenomics Database
Organism: Mus musculus

Effects on cell and tissue processes:
- the compound results in decreased cell death, in Spinal Cord, Neurons (PMID 8355179)
- the compound results in increased cell death, in Spinal Cord, Neurons (PMID 8355179)
- IL1A protein affects the reaction [the compound results in increased cell death], in Spinal Cord, Neurons (PMID 8355179)

Compound: 1-methyl-1,2,3,4-tetrahydro-beta-carboline-3-carboxylic acid (MeSH C038114)
